# Neoglyco interleukin-1a
KEGG glycan G02579
Also called: (Man)2

Properties
  Mass: 342.3
  Composition: (Man)2

Cross-references
  CCSD
  :
  3209
  23583
  23957
  37008
  48064
  GlyTouCan:
  G97944IJ
  JCGGDB:
  JCGG-STR007099
